Text mining of the figure suggests these Drosophila melanogaster genes: wts, mats, Taz, hpo, as, sd

Caption: Hippo pathway gene regulation in (A) Drosophila melanogaster (B) mammals.
Paper: Drug-Resistant Breast Cancer: Dwelling the Hippo Pathway to Manage the Treatment. Simran Kaur, et al. Breast Cancer (Dove Med Press). 2021;13:691-700. PMC8685960, F1
Pathway figure: Drug-Resistant Breast Cancer: Dwelling the Hippo Pathway to Manage the Treatment
